55S ribosome, mitochondrial

Organism: Homo sapiens

Subunits
28S ribosomal protein S29, mitochondrial (DAP3, UniProt P51398). Involved in mediating interferon-gamma-induced cell death.
Serine beta-lactamase-like protein LACTB, mitochondrial (LACTB, UniProt P83111), EC 3.4.-.-
39S ribosomal protein L1, mitochondrial (MRPL1, UniProt Q9BYD6)
39S ribosomal protein L10, mitochondrial (MRPL10, UniProt Q7Z7H8)
39S ribosomal protein L11, mitochondrial (MRPL11, UniProt Q9Y3B7)
39S ribosomal protein L12, mitochondrial (MRPL12, UniProt P52815)
39S ribosomal protein L13, mitochondrial (MRPL13, UniProt Q9BYD1)
39S ribosomal protein L14, mitochondrial (MRPL14, UniProt Q6P1L8). Forms part of 2 intersubunit bridges in the assembled ribosome. Upon binding to MALSU1 intersubunit bridge formation is blocked, preventing ribosome formation and repressing translation (Probable).
39S ribosomal protein L15, mitochondrial (MRPL15, UniProt Q9P015)
39S ribosomal protein L16, mitochondrial (MRPL16, UniProt Q9NX20). Component of the large subunit of mitochondrial ribosome.
39S ribosomal protein L17, mitochondrial (MRPL17, UniProt Q9NRX2)
39S ribosomal protein L18, mitochondrial (MRPL18, UniProt Q9H0U6). Together with thiosulfate sulfurtransferase (TST), acts as a mitochondrial import factor for the cytosolic 5S rRNA. The precursor form shows RNA chaperone activity; is able to fold the 5S rRNA into an import-competent conformation that is recognized by rhodanese (TST). Both the cytoplasmic and mitochondrial forms are able to bind to the helix IV-loop D in the gamma domain of the 5S rRNA.
39S ribosomal protein L19, mitochondrial (MRPL19, UniProt P49406)
39S ribosomal protein L2, mitochondrial (MRPL2, UniProt Q5T653)
39S ribosomal protein L20, mitochondrial (MRPL20, UniProt Q9BYC9)
39S ribosomal protein L21, mitochondrial (MRPL21, UniProt Q7Z2W9)
39S ribosomal protein L22, mitochondrial (MRPL22, UniProt Q9NWU5)
39S ribosomal protein L23, mitochondrial (MRPL23, UniProt Q16540)
39S ribosomal protein L24, mitochondrial (MRPL24, UniProt Q96A35)
39S ribosomal protein L27, mitochondrial (MRPL27, UniProt Q9P0M9)
39S ribosomal protein L28, mitochondrial (MRPL28, UniProt Q13084)
39S ribosomal protein L3, mitochondrial (MRPL3, UniProt P09001)
39S ribosomal protein L30, mitochondrial (MRPL30, UniProt Q8TCC3)
39S ribosomal protein L32, mitochondrial (MRPL32, UniProt Q9BYC8)
39S ribosomal protein L33, mitochondrial (MRPL33, UniProt O75394)
39S ribosomal protein L34, mitochondrial (MRPL34, UniProt Q9BQ48)
39S ribosomal protein L35, mitochondrial (MRPL35, UniProt Q9NZE8)
39S ribosomal protein L36, mitochondrial (MRPL36, UniProt Q9P0J6). Component of the large subunit of the mitochondrial ribosome.
39S ribosomal protein L37, mitochondrial (MRPL37, UniProt Q9BZE1)
39S ribosomal protein L38, mitochondrial (MRPL38, UniProt Q96DV4)
39S ribosomal protein L39, mitochondrial (MRPL39, UniProt Q9NYK5)
39S ribosomal protein L4, mitochondrial (MRPL4, UniProt Q9BYD3)
39S ribosomal protein L40, mitochondrial (MRPL40, UniProt Q9NQ50)
39S ribosomal protein L41, mitochondrial (MRPL41, UniProt Q8IXM3). Component of the mitochondrial ribosome large subunit. Also involved in apoptosis and cell cycle. Enhances p53/TP53 stability, thereby contributing to p53/TP53-induced apoptosis in response to growth-inhibitory condition. Enhances p53/TP53 translocation to the mitochondria. Has the ability to arrest the cell cycle at the G1 phase, possibly by stabilizing the CDKN1A and CDKN1B (p27Kip1) proteins.
39S ribosomal protein L42, mitochondrial (MRPL42, UniProt Q6FID1)
39S ribosomal protein L43, mitochondrial (MRPL43, UniProt Q8N983)
39S ribosomal protein L44, mitochondrial (MRPL44, UniProt Q9H9J2), EC 3.1.26.-. Component of the 39S subunit of mitochondrial ribosome. May have a function in the assembly/stability of nascent mitochondrial polypeptides exiting the ribosome.
39S ribosomal protein L45, mitochondrial (MRPL45, UniProt Q9BRJ2)
39S ribosomal protein L46, mitochondrial (MRPL46, UniProt Q9H2W6)
39S ribosomal protein L47, mitochondrial (MRPL47, UniProt Q9HD33)
39S ribosomal protein L48, mitochondrial (MRPL48, UniProt Q96GC5)
39S ribosomal protein L49, mitochondrial (MRPL49, UniProt Q13405)
39S ribosomal protein L50, mitochondrial (MRPL50, UniProt Q8N5N7)
39S ribosomal protein L51, mitochondrial (MRPL51, UniProt Q4U2R6)
39S ribosomal protein L52, mitochondrial (MRPL52, UniProt Q86TS9)
39S ribosomal protein L53, mitochondrial (MRPL53, UniProt Q96EL3)
39S ribosomal protein L54, mitochondrial (MRPL54, UniProt Q6P161)
39S ribosomal protein L55, mitochondrial (MRPL55, UniProt Q7Z7F7)
39S ribosomal protein L9, mitochondrial (MRPL9, UniProt Q9BYD2)
28S ribosomal protein S10, mitochondrial (MRPS10, UniProt P82664)
28S ribosomal protein S11, mitochondrial (MRPS11, UniProt P82912)
28S ribosomal protein S12, mitochondrial (MRPS12, UniProt O15235)
28S ribosomal protein S14, mitochondrial (MRPS14, UniProt O60783)
28S ribosomal protein S15, mitochondrial (MRPS15, UniProt P82914)
28S ribosomal protein S16, mitochondrial (MRPS16, UniProt Q9Y3D3)
28S ribosomal protein S17, mitochondrial (MRPS17, UniProt Q9Y2R5)
28S ribosomal protein S18a, mitochondrial (MRPS18A, UniProt Q9NVS2)
28S ribosomal protein S18b, mitochondrial (MRPS18B, UniProt Q9Y676)
28S ribosomal protein S18c, mitochondrial (MRPS18C, UniProt Q9Y3D5)
28S ribosomal protein S2, mitochondrial (MRPS2, UniProt Q9Y399)
28S ribosomal protein S21, mitochondrial (MRPS21, UniProt P82921)
28S ribosomal protein S22, mitochondrial (MRPS22, UniProt P82650)
28S ribosomal protein S23, mitochondrial (MRPS23, UniProt Q9Y3D9)
28S ribosomal protein S24, mitochondrial (MRPS24, UniProt Q96EL2)
28S ribosomal protein S25, mitochondrial (MRPS25, UniProt P82663)
28S ribosomal protein S26, mitochondrial (MRPS26, UniProt Q9BYN8)
28S ribosomal protein S27, mitochondrial (MRPS27, UniProt Q92552)
28S ribosomal protein S28, mitochondrial (MRPS28, UniProt Q9Y2Q9)
28S ribosomal protein S30, mitochondrial (MRPS30, UniProt Q9NP92)
28S ribosomal protein S31, mitochondrial (MRPS31, UniProt Q92665)
28S ribosomal protein S33, mitochondrial (MRPS33, UniProt Q9Y291)
28S ribosomal protein S34, mitochondrial (MRPS34, UniProt P82930)
28S ribosomal protein S35, mitochondrial (MRPS35, UniProt P82673)
28S ribosomal protein S36, mitochondrial (MRPS36, UniProt P82909)
28S ribosomal protein S5, mitochondrial (MRPS5, UniProt P82675)
28S ribosomal protein S6, mitochondrial (MRPS6, UniProt P82932)
28S ribosomal protein S7, mitochondrial (MRPS7, UniProt Q9Y2R9)
28S ribosomal protein S9, mitochondrial (MRPS9, UniProt P82933)